Curated lipid reactions of one Mus musculus enzyme (SwissLipids):

- 2 NADPH + 2 H+ + hexadecanoyl-CoA => 2 NADP+ + hexadecan-1-ol + CoA [RHEA:36316]
- 2 H+ + 2 NADPH + octadecanoyl-CoA => CoA + 2 NADP+ + octadecan-1-ol [RHEA:36320]
- (9Z)-octadecenoyl-CoA + 2 NADPH + 2 H+ => (9Z)-octadecen-1-ol + 2 NADP+ + CoA [RHEA:36324]
- 2 H+ + 2 NADPH + (9Z,12Z)-octadecadienoyl-CoA => 2 NADP+ + (9Z,12Z)-octadecadien-1-ol + CoA [RHEA:36364]

The entry described above is Far1 (Fatty acyl-CoA reductase 1, Q922J9), Mus musculus.